Enzyme: brevianamide F prenyltransferase (deoxybrevianamide E-forming)
EC 2.5.1.109
Class: Transferases > Transferring alkyl or aryl groups, other than methyl groups > Transferring alkyl or aryl groups, other than methyl groups (only sub-subclass identified to date)
Systematic name: prenyl-diphosphate:brevianamide-F 2-methylbut-3-en-2-yl-C-2-transferase
Also called: NotF; BrePT; brevianamide F reverse prenyltransferase; dimethylallyl-diphosphate:brevianamide-F tert-dimethylallyl-C-2-transferase

Reaction
- prenyl diphosphate + brevianamide F = diphosphate + deoxybrevianamide E

Reactions in KEGG
- Dimethylallyl diphosphate + Brevianamide F <=> Diphosphate + Deoxybrevianamide E (R10456)

Substrates
- prenyl diphosphate; brevianamide F

Products
- diphosphate; deoxybrevianamide E

Comment
- The enzyme from the fungus Aspergilus sp. MF297-2 is specific for brevianamide F [1], while the enzyme from Aspergillus versicolor accepts a broad range of trytophan-containing cyclic dipeptides [2]. Involved in the biosynthetic pathways of several indole alkaloids such as paraherquamides and malbrancheamides.

Orthologs
- brevianamide F prenyltransferase (deoxybrevianamide E-forming) (notF, brePT, K21152)

History
- EC 2.5.1.109 created 2013

References
- Ding Y et al. Genome-based characterization of two prenylation steps in the assembly of the stephacidin and notoamide anticancer agents in a marine-derived Aspergillus sp. J Am Chem Soc 132:12733-40 (2010) PMID:20722388
- Yin S et al. Identification of a brevianamide F reverse prenyltransferase BrePT from Aspergillus versicolor with a broad substrate specificity towards tryptophan-containing cyclic dipeptides. Appl Microbiol Biotechnol 97:1649-60 (2013) PMID:22660767
